MNXR104701: Triacylglycerol acylhydrolase (18:1(9Z)/18:1(9Z)/16:0)

Reaction: hexadecanoate + 1,2-Diacyl-sn-glycerol (1,2-di-(9Z)-octadecenoyl, 18:1(9Z)/18:1(9Z)) = Triacylglycerol (18:1(9Z)/18:1(9Z)/16:0) + H2O
Not balanced or not checked.
Compounds:
- hexadecanoate (MNXM108; chebi:7896), C16H31O2, charge -1, SMILES CCCCCCCCCCCCCCCC(=O)[O-]
- 1,2-Diacyl-sn-glycerol (1,2-di-(9Z)-octadecenoyl, 18:1(9Z)/18:1(9Z)) (MNXM145565; biggM:12dgr1819Z1819Z)
- Triacylglycerol (18:1(9Z)/18:1(9Z)/16:0) (MNXM728556; biggM:tag1819Z1819Z160)
- H2O (WATER; mnx:WATER), H2O, charge 0, SMILES [H]O[H]

The same reaction in each source database:
- BiGG TAGAH1819Z1819Z160 (Triacylglycerol acylhydrolase (18:1(9Z)/18:1(9Z)/16:0)): H+ + Hexadecanoate (n-C16:0) + 1,2-Diacyl-sn-glycerol (1,2-di-(9Z)-octadecenoyl, 18:1(9Z)/18:1(9Z)) = H2O H2O + Triacylglycerol (18:1(9Z)/18:1(9Z)/16:0)
